MNXR193944: reaction in the MetaNetX namespace

Reaction: malonyl-CoA (MNXM1106093) + a holo-[RedN acyl-carrier protein/polyketide synthase] (MNXM1134744) = a malonyl-[RedN] (MNXM1134936) + CoA (MNXM727276)
Mass and charge balanced.
Compounds:
- malonyl-CoA (MNXM1106093; chebi:57384), C24H33N7O19P3S, charge -5, SMILES CC(C)(COP(=O)([O-])OP(=O)([O-])OC[C@H]1O[C@@H](N2C=NC3=C2N=CN=C3N)[C@H](O)[C@@H]1OP(=O)([O-])[O-])[C@@H](O)C(=O)NCCC(=O)NCCSC(=O)CC(=O)[O-]
- a holo-[RedN acyl-carrier protein/polyketide synthase] (MNXM1134744; metacycM:RedN-ACP), C14H25N3O8PS*2, charge -1, SMILES [*]N[C@@H](COP(=O)([O-])OCC(C)(C)[C@@H](O)C(=O)NCCC(=O)NCCS)C([*])=O
- a malonyl-[RedN] (MNXM1134936; metacycM:malonyl-RedN), C17H26N3O11PS*2, charge -2, SMILES [*]N[C@@H](COP(=O)([O-])OCC(C)(C)[C@@H](O)C(=O)NCCC(=O)NCCSC(=O)CC(=O)[O-])C([*])=O
- CoA (MNXM727276; chebi:57287), C21H32N7O16P3S, charge -4, SMILES CC(C)(COP(=O)([O-])OP(=O)([O-])OC[C@H]1O[C@@H](N2C=NC3=C2N=CN=C3N)[C@H](O)[C@@H]1OP(=O)([O-])[O-])[C@@H](O)C(=O)NCCC(=O)NCCS
EC numbers: 2.3.1

The same reaction in each source database:
- MetaCyc RXN1UA-7905: malonyl-CoA + a holo-[RedN acyl-carrier protein/polyketide synthase] => a malonyl-[RedN] + coenzyme A
